Organisms with evidence: Homo sapiens
Source: MetaCyc
The source copy stores no step order; order and directions below are inferred from shared metabolites.

Reactions in order:
1. progesterone + oxygen + a reduced [NADPH-hemoprotein reductase] => 17-α-hydroxyprogesterone + an oxidized [NADPH-hemoprotein reductase] + H2O (EC 1.14.14.19)
   enzyme: progesterone 17-hydroxylase [Homo sapiens], encoded by CYP17A1 (P05093); located in membrane, endoplasmic reticulum
2. 17-α-hydroxyprogesterone + a reduced [NADPH-hemoprotein reductase] + oxygen => 11-desoxycortisol + an oxidized [NADPH-hemoprotein reductase] + H2O (EC 1.14.14.16)
   enzyme: 17-hydroxyprogesterone 21-hydroxylase [Homo sapiens], encoded by CYP21A2 (P08686); located in membrane, endoplasmic reticulum
3. 11-desoxycortisol => 11-desoxycortisol [out]
   no enzyme is linked to this step in the database
4. 11-desoxycortisol + 2 reduced  adrenodoxin + oxygen + 2 H+ => H2O + cortisol + 2 oxidized adrenodoxin (EC 1.14.15.4)
   enzyme: 11-deoxycortisol oxidase [Homo sapiens], encoded by CYP11B1 (P15538); located in membrane, mitochondrion
   follows step 2

Genes (3): CYP17A1, CYP21A2, CYP11B1

Pathway name: glucocorticoid biosynthesis

Identifier: PWY66-381
Synonyms: cortisol biosynthesis
Pathway class: Hormone, Neurotransmitter, and Signaling Molecule Biosynthesis
Part of: superpathway of steroid hormone biosynthesis
Expected taxonomic range: Metazoa
